Caption: A conceptualized pathway design workflow.
Paper: A review of computational tools for design and reconstruction of metabolic pathways. Lin Wang, et al. Synth Syst Biotechnol. 2017 Dec;2(4):243-252. PMC5851934, F1
Pathway figure: A conceptualized pathway design workflow
